Tgfb1i1 (MGI:MGI:102784)
Organism: Mus musculus
Type: Gene Ontology causal activity model

Annotated activities:
- Tgfb1i1 acts causally upstream of or within negative regulation of fat cell differentiation [PMID 15687259]
- Tgfb1i1 acts causally upstream of or within morphogenesis of embryonic epithelium [PMID 15687259]
- Tgfb1i1 acts causally upstream of or within epithelial cell differentiation (results in acquisition of features of epithelial cell) [PMID 15687259]
- Tgfb1i1 acts causally upstream of or within cell fate commitment [PMID 15687259]
Other statements:
- Tgfb1i1 (located in focal adhesion (part of podocyte)) [PMID 25071083]
- Tgfb1i1 (located in focal adhesion) [PMID 11784865]